The interplay between JAK/STAT signaling and ARTD family members
Interplay between ADP-ribosyltransferases and essential cell signaling pathways controls cellular responses. Flurina Boehi, et al. Cell Discov. 2021;7:104. PMC8560908, F2

Positive regulations of JAK/STAT signaling by ARTD family members are depicted in green, while negative effects of ARTDs on the signaling pathway are shown in red. Solid lines indicate the contribution of ADP-ribosylation to the regulation of JAK/STAT signaling. In case the contribution of ADP-ribosylation was not described or the protein itself rather than its enzymatic activity is involved in the regulation, the interactions are represented by dashed lines.

Possible Homo sapiens genes, matched automatically to the figure's text: DTX3L, PARP14, PARP9, STAT1, PARP11, CP, PARP1, HDAC2, HDAC3
Possible Mus musculus genes, matched automatically to the figure's text: Dtx3l, Parp14, Parp9, Stat1, Parp11, Cp, Parp1, Stat3, Stat6, Hdac2, Hdac3
